Transport systems of one family in the Transporter Classification Database (α-Type Channels).

Matrix protein, M2, an acid activated drug-sensitive proton channel. Transport involves binding to the four His-37s and transfer to water molecules on the inside of the channel (Acharya et al., 2010). Functional properties and structure are known (Hong and Degrado 2012). The cytoplasmic tail facilitates proton conduction (Liao et al. 2015). It is a dimer of dimers (Andreas et al. 2015). The four TMSs flanking the channel lumen alone seem to determine the proton conduction mechanism (Liang et al. 2016). His-37 forms a planar tetrad in the configuration of the bundle accepting and translocating the incoming protons from the N terminal side, exterior of the virus, to the C terminal side, inside the virus (Kalita and Fischer 2017). The cholesterol binding site in M2 that mediates membrane scission in a cholesterol-dependent manner to cause virus budding and release has been identified (Elkins et al. 2017).Transport-related conformational changes coupled to water and H+ movements have been studied (Mandala et al. 2018). The L46P mutant confers a novel allosteric mechanism of resistance towards the influenza A virus M2 S31N proton channel blockers (Musharrafieh et al. 2019). The C-terminal domain of M2 may serve as a sensor that regulates how M2 participates in critical events in the viral infection cycle (Kim et al. 2019). The M2 proton channel protein self-assembles into tetramers that retain the ability to bind to the drug amantadine, and the effects of phospholipid acyl chain length and cholesterol on the peptide association were investigated. Association of the helices depends on the thickness of the bilayer and cholesterol levels present in the phospholipid bilayer. The most favorable folding occurred when there was a good match between the width of the apolar region of the bilayer and the hydrophobic length of the transmembrane helix with tighter association upon inclusion of cholesterol in the lipid bilayer (Cristian et al. 2003).
  Example: M2 of influenza virus type A [Viruses]
  Substrates: hydron
  Protein: M (P35938) - Matrix protein 2 - Influenza A virus (strain A/USSR/90/1977 H1N1) - 1 TMS - Virion membrane / Single-pass type III membrane protein
  Structures: 1NYJ, 2H95
  PMIDs: 3877509, 15567494, 12972146, 12972147, 12403618

Matrix protein M2 of 96 aas and 1 TMS. Forms a proton-selective ion channel that is necessary for the efficient release of the viral genome during virus entry. After attaching to the cell surface, the virion enters the cell by endocytosis. Acidification of the endosome triggers M2 ion channel activity. The influx of protons into the virion interior is believed to disrupt interactions between the viral ribonucleoprotein (RNP), matrix protein 1 (M1), and lipid bilayers, thereby freeing the viral genome from interaction with viral proteins and enabling RNA segments to migrate to the host cell nucleus, where influenza virus RNA transcription and replication occur. Also plays a role in viral proteins secretory pathway. The cytoplasmic tail of Influenza A virus hemagglutinin and membrane lipid composition change the mode of M1 protein association with the lipid bilayer (Kordyukova et al. 2021). Universal scFv antibodies against the influenza M2 protein have been prepaired (Kumar et al. 2023).
  Example: M2 of Influenza A virus (A/flat-faced bat/Peru)
  Substrates: hydron
  Protein: U5N0S1 - Matrix protein 2 - Influenza A virus (A/flat-faced bat/Peru/033/2010(H18N11)) - 1 TMS - Virion membrane

Matrix protein 2, M2, of 80 aas and 1 TMS. The influenza virus ion channel and maturation cofactor M2 is a cholesterol-binding protein and M2 may promote clustering, merger of rafts and the pinching-off (fission) of virus particles (Schroeder et al. 2005).
  Example: M2 of Influenza A virus (A/swine)
  Substrates: hydron
  Protein: I6NMH1 - Matrix protein 2 - Influenza A virus (A/swine/Spain/13/2009(H1N1)) - 1 TMS - Virion membrane

M2 protein of 95 aas and 1 TMS, AM2. This protein shows 28% identity, 50% similarity and 10% gaps with BM2 (TC# 1.B.58.1.1) with residues 8 - 65 aligning with residues 26 - 81. AM2 forms a range of oligomeric complexes that are strongly influenced by the local chemical environment. Native mass spectrometry of AM2 in nanodiscs with different lipids showed that lipids also affected the oligomeric states of AM2. Finally, nanodiscs uniquely enabled the measurement of amantadine binding stoichiometries to AM2 in the intact lipid bilayer (Townsend et al. 2021).
  Example: AM2 of Influenza A virus (A/herring gull/Newfoundland)
  Protein: M9YRP5 - Matrix protein 2 - Influenza A virus (A/herring gull/Newfoundland/GR657/2011(H13N6)) - 1 TMS - Virion membrane

Protein of 489 aas with C-terminal region resembling the M2 protein (33% identity with no gaps).
  Example: Protein of Apis mellifera filamentous virus
  Substrates: hydron
  Protein: YP_009165879 - YP_009165879.1 hypothetical protein APL35_gp128 - Apis mellifera filamentous virus

The entry described above is The Type A Influenza Virus Matrix-2 Channel (M2-C) Family (TC 1.A.19).